A lipid-related gene of Rattus norvegicus (LIPID MAPS Proteome Database).

The entry described above is Ldlrap1, low density lipoprotein receptor adaptor protein 1 (Rattus norvegicus).